Caption: Cytotoxic cells kill the target cells by one of the two mechanisms. Activated cytotoxic cells upregulate FasL on their surfaces, while target cells express Fas. This facilitates Fas-FasL mediated apoptosis in the target cells (upper panel). Another mechanism is through exocytosis of cytolytic granules from CTL into the target cells. Similar mechanism operates to maintain T-cell homeostasis. CTL use Fas-FasL mediated apoptosis to induce apoptosis either in self or another antigen-specific T-cells (middle panel). Leukemic LGL, despite expressing abundant Fas and FasL, are resistant to Fas-mediated apoptosis. It is believed that survival signaling overcomes Fas-mediated apoptotic signals in leukemic LGL leading to their accumulation (lower panel). CTL - cytotoxic T-lymphocyte; Mt. pathway – mitochondrial pathway.
Paper: Never Say Die: Survival Signaling in Large Granular Lymphocyte Leukemia. Mithun Vinod Shah, et al. Clin Lymphoma Myeloma. ;9(0 3):S244-S253. PMC4377229, Figure 1
Pathway figure: Never Say Die: Survival Signaling in Large Granular Lymphocyte Leukemia
